Curated chemical-gene interactions, Comparative Toxicogenomics Database
Organism: Homo sapiens

Interactions in context:
- the compound inhibits the reaction [TGFB1 protein results in increased expression of COL1A1 mRNA] (PMID 27936102)

Compound: N-palmitoyl dopamine (MeSH C534124)
